caffeoylshikimate (cpd22504) in ModelSEED biochemistry

formula C16H15O8, charge -1, mass 336.0; SMILES O=C(/C=C/c1ccc(O)c(O)c1)O[C@@H]1CC(C(=O)[O-])=C[C@@H](O)[C@H]1O; InChIKey QMPHZIPNNJOWQI-GDDAOPKQSA-M

Synonyms: (3R,4R,5R)-5-{[(2E)-3-(3,4-dihydroxyphenyl)prop-2-enoyl]oxy}-3,4-dihydroxycyclohex-1-ene-1-carboxylate; 5-(trans-caffeoyl)shikimate; 5--O-caffeoylshikimic acid; 5-O-caffeoylshikimate; 5-O-[(E)-caffeoyl]-shikimate; 5-caffeoylshikimate

MetaCyc CAFFEOYLSHIKIMATE; ChEBI 91005

Formed in:
- NADPH + O2 + H+ + 4-Coumaroylshikimate => H2O + NADP + caffeoylshikimate (rxn23801, EC 1.14.13.36)
- CAFFEATE => caffeoylshikimate (rxn28467)
- O2 + 4-Coumaroylshikimate + Reduced flavin <=> H2O + H+ + Flavin + caffeoylshikimate (rxn44848)
Consumed in:
- CoA + caffeoylshikimate <=> Caffeoyl-CoA + Shikimate (rxn23803, EC 3.1.2.-)
- H2O + caffeoylshikimate <=> H+ + Shikimate + Caffeate (rxn52779)